Target: ITGA10+ITGB1
Organism: Homo sapiens
Identifier: complex of O75578_P05556

Regulation collected from pathway and interaction resources:
- COL2A1 (Collagen alpha-1(II) chain) activates ITGA10+ITGB1 [CellChatDB, CellPhoneDB, HPMR, ICELLNET, SIGNOR; PMID 9685391, 15147720, 16988024, 21421911, 26857815, 25169886]
- COL10A1 (Collagen alpha-1(X) chain) acts on ITGA10+ITGB1 [CellPhoneDB, ICELLNET; PMID 15147720, 16988024, 21421911, 26857815]
- COL11A1 (Collagen alpha-1(XI) chain) acts on ITGA10+ITGB1 [CellPhoneDB, ICELLNET; PMID 15147720, 16988024, 21421911, 26857815]
- COL11A2 (Collagen alpha-2(XI) chain) acts on ITGA10+ITGB1 [CellPhoneDB, ICELLNET; PMID 15147720, 16988024, 21421911, 26857815]
- COL12A1 (Collagen alpha-1(XII) chain) acts on ITGA10+ITGB1 [CellPhoneDB, ICELLNET; PMID 15147720, 16988024, 21421911, 26857815]
- COL13A1 (Collagen alpha-1(XIII) chain) acts on ITGA10+ITGB1 [CellPhoneDB, ICELLNET; PMID 15147720, 16988024, 21421911, 26857815]
- COL14A1 (Collagen alpha-1(XIV) chain) acts on ITGA10+ITGB1 [CellPhoneDB, ICELLNET; PMID 15147720, 16988024, 21421911, 26857815]
- COL15A1 (Collagen alpha-1(XV) chain) acts on ITGA10+ITGB1 [CellPhoneDB, ICELLNET; PMID 15147720, 16988024, 21421911, 26857815]
- COL16A1 (Collagen alpha-1(XVI) chain) acts on ITGA10+ITGB1 [CellPhoneDB, ICELLNET; PMID 15147720, 16988024, 21421911, 26857815]
- COL17A1 (Collagen alpha-1(XVII) chain) acts on ITGA10+ITGB1 [CellPhoneDB, ICELLNET; PMID 15147720, 16988024, 21421911, 26857815]
- COL18A1 (Collagen alpha-1(XVIII) chain) acts on ITGA10+ITGB1 [CellPhoneDB, ICELLNET; PMID 15147720, 16988024, 21421911, 26857815]
- COL19A1 (Collagen alpha-1(XIX) chain) acts on ITGA10+ITGB1 [CellPhoneDB, ICELLNET; PMID 15147720, 16988024, 21421911, 26857815]
- COL1A1 (Collagen alpha-1(I) chain) acts on ITGA10+ITGB1 [CellChatDB, CellPhoneDB, ICELLNET; PMID 15147720, 16988024, 21421911, 26857815]
- COL1A2 (Collagen alpha-2(I) chain) acts on ITGA10+ITGB1 [CellChatDB, CellPhoneDB, ICELLNET; PMID 15147720, 16988024, 21421911, 26857815]
- COL20A1 (Collagen alpha-1(XX) chain) acts on ITGA10+ITGB1 [CellPhoneDB, ICELLNET; PMID 15147720, 16988024, 21421911, 26857815]
- COL21A1 (Collagen alpha-1(XXI) chain) acts on ITGA10+ITGB1 [CellPhoneDB, ICELLNET; PMID 15147720, 16988024, 21421911, 26857815]
- COL22A1 (Collagen alpha-1(XXII) chain) acts on ITGA10+ITGB1 [CellPhoneDB, ICELLNET; PMID 15147720, 16988024, 21421911, 26857815]
- COL24A1 (Collagen alpha-1(XXIV) chain) acts on ITGA10+ITGB1 [CellPhoneDB, ICELLNET; PMID 15147720, 16988024, 21421911, 26857815]
- COL26A1 (Collagen alpha-1(XXVI) chain) acts on ITGA10+ITGB1 [CellPhoneDB, ICELLNET; PMID 15147720, 16988024, 21421911, 26857815]
- COL27A1 (Collagen alpha-1(XXVII) chain) acts on ITGA10+ITGB1 [CellPhoneDB, ICELLNET; PMID 15147720, 16988024, 21421911, 26857815]
- COL28A1 (Collagen alpha-1(XXVIII) chain) acts on ITGA10+ITGB1 [CellPhoneDB, ICELLNET; PMID 15147720, 16988024, 21421911, 26857815]
- COL3A1 (Collagen alpha-1(III) chain) acts on ITGA10+ITGB1 [CellPhoneDB, ICELLNET; PMID 15147720, 16988024, 21421911, 26857815]
- COL4A1 (Collagen alpha-1(IV) chain) acts on ITGA10+ITGB1 [CellChatDB, CellPhoneDB, ICELLNET; PMID 15147720, 16988024, 21421911, 26857815]
- COL4A2 (Collagen alpha-2(IV) chain) acts on ITGA10+ITGB1 [CellChatDB, CellPhoneDB, ICELLNET; PMID 15147720, 16988024, 21421911, 26857815]
- COL4A3 (Collagen alpha-3(IV) chain) acts on ITGA10+ITGB1 [CellChatDB, CellPhoneDB, ICELLNET; PMID 15147720, 16988024, 21421911, 26857815]
- COL4A4 (Collagen alpha-4(IV) chain) acts on ITGA10+ITGB1 [CellChatDB, CellPhoneDB, ICELLNET; PMID 15147720, 16988024, 21421911, 26857815]
- COL4A5 (Collagen alpha-5(IV) chain) acts on ITGA10+ITGB1 [CellChatDB, CellPhoneDB, ICELLNET; PMID 15147720, 16988024, 21421911, 26857815]
- COL4A6 (Collagen alpha-6(IV) chain) acts on ITGA10+ITGB1 [CellChatDB, CellPhoneDB, ICELLNET; PMID 15147720, 16988024, 21421911, 26857815]
- COL5A1 (Collagen alpha-1(V) chain) acts on ITGA10+ITGB1 [CellPhoneDB, ICELLNET; PMID 15147720, 16988024, 21421911, 26857815]
- COL5A2 (Collagen alpha-2(V) chain) acts on ITGA10+ITGB1 [CellPhoneDB, ICELLNET; PMID 15147720, 16988024, 21421911, 26857815]
- COL5A3 (Collagen alpha-3(V) chain) acts on ITGA10+ITGB1 [CellPhoneDB, ICELLNET; PMID 15147720, 16988024, 21421911, 26857815]
- COL6A1 (Collagen alpha-1(VI) chain) acts on ITGA10+ITGB1 [CellChatDB, CellPhoneDB, ICELLNET; PMID 15147720, 16988024, 21421911, 26857815]
- COL6A2 (Collagen alpha-2(VI) chain) acts on ITGA10+ITGB1 [CellChatDB, CellPhoneDB, ICELLNET; PMID 15147720, 16988024, 21421911, 26857815]
- COL6A3 (Collagen alpha-3(VI) chain) acts on ITGA10+ITGB1 [CellChatDB, CellPhoneDB, ICELLNET; PMID 15147720, 16988024, 21421911, 26857815]
- COL6A5 (Collagen alpha-5(VI) chain) acts on ITGA10+ITGB1 [CellChatDB, CellPhoneDB, ICELLNET; PMID 15147720, 16988024, 21421911, 26857815]
- COL6A6 (Collagen alpha-6(VI) chain) acts on ITGA10+ITGB1 [CellChatDB, CellPhoneDB, ICELLNET; PMID 15147720, 16988024, 21421911, 26857815]
- COL7A1 (Collagen alpha-1(VII) chain) acts on ITGA10+ITGB1 [CellPhoneDB, ICELLNET; PMID 15147720, 16988024, 21421911, 26857815]
- COL8A1 (Collagen alpha-1(VIII) chain) acts on ITGA10+ITGB1 [CellPhoneDB, ICELLNET; PMID 15147720, 16988024, 21421911, 26857815]
- COL8A2 (Collagen alpha-2(VIII) chain) acts on ITGA10+ITGB1 [CellPhoneDB, ICELLNET; PMID 15147720, 16988024, 21421911, 26857815]
- COL9A1 (Collagen alpha-1(IX) chain) acts on ITGA10+ITGB1 [CellChatDB, CellPhoneDB, ICELLNET; PMID 15147720, 16988024, 21421911, 26857815]
- COL9A2 (Collagen alpha-2(IX) chain) acts on ITGA10+ITGB1 [CellChatDB, CellPhoneDB, ICELLNET; PMID 15147720, 16988024, 21421911, 26857815]
- COL9A3 (Collagen alpha-3(IX) chain) acts on ITGA10+ITGB1 [CellChatDB, CellPhoneDB, ICELLNET; PMID 15147720, 16988024, 21421911, 26857815]
- DOK1 (Docking protein 1) inhibits ITGA10+ITGB1 [SIGNOR; PMID 19118207]
- ITGB1BP1 (Integrin beta-1-binding protein 1) inhibits ITGA10+ITGB1 [SIGNOR; PMID 19118207]
- TLN1 (Talin-1) activates ITGA10+ITGB1 [SIGNOR; PMID 19118207]

Intercellular roles and location: adhesion, cell surface, cell surface ligand, extracellular, matrix adhesion, plasma membrane, plasma membrane transmembrane, receptor, transmembrane